Left side:
- 21-hydroxyprogesterone [11-deoxycorticosterone]: CHEBI:16973; formula C21H30O3, charge 0; SMILES C[C@]12CC[C@H]3[C@@H](CCC4=CC(=O)CC[C@@]43C)[C@@H]1CC[C@@H]2C(=O)CO
- O2 [dioxygen]: CHEBI:15379; formula O2, charge 0; SMILES O=O
- 2 x reduced [adrenodoxin]: GENERIC:9998; reactive part [2Fe-2S](1+) (CHEBI:33738)
- 2 x H(+) [hydron]: CHEBI:15378; formula H, charge 1; SMILES [H+]
Right side:
- corticosterone: CHEBI:16827; formula C21H30O4, charge 0; SMILES C[C@]12C[C@H](O)[C@H]3[C@@H](CCC4=CC(=O)CC[C@@]43C)[C@@H]1CC[C@@H]2C(=O)CO
- H2O [water]: CHEBI:15377; formula H2O, charge 0; SMILES O
- 2 x oxidized [adrenodoxin]: GENERIC:9999; reactive part [2Fe-2S](2+) (CHEBI:33737)
Reaction SMILES (left to right): [H][C@@]12CCC3=CC(=O)CC[C@]3(C)[C@@]1([H])CC[C@@]1(C)[C@@]2([H])CC[C@]1([H])C(=O)CO.S1[Fe]S[Fe+]1.S1[Fe]S[Fe+]1.O=O.[H+].[H+]>>[H][C@@]12CC[C@]([H])(C(=O)CO)[C@@]1(C)C[C@H](O)[C@@]1([H])[C@@]2([H])CCC2=CC(=O)CC[C@@]21C.S1[Fe+]S[Fe+]1.S1[Fe+]S[Fe+]1.[H]O[H]
Status: approved, chemically balanced.

Enzymes curated in Swiss-Prot (13 proteins, 9 organisms):
- Homo sapiens (Human): CYP11B1, Cytochrome P450 11B1, mitochondrial (P15538; physiological direction left-to-right; experimental; PMID:12530636, PMID:1518866, PMID:1775135, PMID:18215163, PMID:23322723, PMID:23685396, PMID:29277707); CYP11B2, Cytochrome P450 11B2, mitochondrial (P19099; physiological direction left-to-right; experimental; PMID:11856349, PMID:12530636, PMID:1518866, PMID:1594605, PMID:1775135, PMID:22446688, PMID:23322723, PMID:23685396, PMID:9814506)
- Rattus norvegicus (Rat): Cyp11b1, Cytochrome P450 11B1, mitochondrial (P15393; physiological direction left-to-right; experimental; PMID:1562515, PMID:1765101, PMID:2738055); Cyp11b2, Cytochrome P450 11B2, mitochondrial (P30099; physiological direction left-to-right; experimental; PMID:1562515, PMID:1765101, PMID:2350348, PMID:2738055, PMID:8333830); Cyp11b3, Cytochrome P450 11B3, mitochondrial (P30100; physiological direction left-to-right; experimental; PMID:8674838)
- Bos taurus (Bovine): CYP11B1, Cytochrome P450 11B1, mitochondrial (P15150; physiological direction left-to-right; curator inference; PMID:3821110)
- Cavia porcellus (Guinea pig): CYP11B1, Cytochrome P450 11B1, mitochondrial (Q64408; physiological direction left-to-right; by similarity)
- Mesocricetus auratus (Golden hamster): CYP11B1, Cytochrome P450 11B1, mitochondrial (P97720; physiological direction left-to-right; by similarity); CYP11B2, Cytochrome P450 11B2, mitochondrial (Q64658; physiological direction left-to-right; by similarity)
- Mus musculus (Mouse): Cyp11b2, Cytochrome P450 11B2, mitochondrial (P15539; physiological direction left-to-right; by similarity)
- Ovis aries (Sheep): CYP11B1, Cytochrome P450 11B1, mitochondrial (P51663; physiological direction left-to-right; by similarity)
- Papio hamadryas ursinus (Chacma baboon): CYP11B1, Cytochrome P450 11B1, mitochondrial (Q29527; physiological direction left-to-right; by similarity)
- Sus scrofa (Pig): CYP11B1, Cytochrome P450 11B1, mitochondrial (Q29552; physiological direction left-to-right; by similarity)

Literature: PMID:11856349, PMID:1594605, PMID:29277707, PMID:1518866, PMID:1775135, PMID:22446688, PMID:9814506, PMID:3821110, PMID:18215163, PMID:12530636, PMID:23322723, PMID:23685396, PMID:2738055

These participants make up RHEA:46104: 21-hydroxyprogesterone + 2 reduced [adrenodoxin] + O2 + 2 H(+) = corticosterone + 2 oxidized [adrenodoxin] + H2O
Gene Ontology function: GO:0004507 steroid 11-beta-monooxygenase activity
Cross-references: MetaCyc RXN66-359
Specific form of: a steroid + 2 reduced [adrenodoxin] + O2 + 2 H(+) = an 11beta-hydroxysteroid + 2 oxidized [adrenodoxin] + H2O (RHEA:15629)
